Relations of Homo sapiens SYNGR1 in Comparative Toxicogenomics Database, through Pathway Commons
Gene-to-gene relations here were derived automatically, often by joining two papers through a shared chemical. They need not mean that one gene acts on the other.

SYNGR1 has its expression controlled by NOG [PMID 27188386].
SYNGR1 is affected by 5-aza-2'-deoxycytidine [PMID 17330099, 23300844]; Aflatoxin B2 alpha [PMID 30157460]; Arsenic [PMID 25304211]; Arsenic Trioxide [PMID 19128835, 22521957]; CGP 52608 [PMID 28238834]; Copper [PMID 20971185]; N(alpha)-methyl-L-tryptophan [PMID 31054353]; Vitamin E [PMID 19244175]; acrylamide [PMID 32763439]; aflatoxin B1 [PMID 30157460]; atrazine [PMID 22378314]; benzo[a]pyrene [PMID 27901495]; benzo[e]pyrene [PMID 30157460]; calcitriol [PMID 16002434]; carbamazepine [PMID 25979313]; cisplatin [PMID 23300844]; cyclosporin A [PMID 27989131]; dorsomorphin [PMID 27188386]; doxorubicin [PMID 29803840]; entinostat [PMID 26272509, 27188386]; isotretinoin [PMID 20436886]; ivermectin [PMID 32959892]; lead(0) [PMID 28903495]; methapyrilene [PMID 30157460]; mifepristone [PMID 17584828].
SYNGR1 is affected by nickel atom [PMID 24768652, 25583101]; panobinostat [PMID 26272509, 27188386]; paracetamol [PMID 26690555, 29067470]; phenylmercury acetate [PMID 26272509, 27188386]; silicon dioxide [PMID 25895662]; sulforaphane [PMID 31838189]; sunitinib [PMID 31533062]; temozolomide [PMID 31758290]; trichostatin A [PMID 24935251]; valproic acid [PMID 23179753, 24935251, 25979313]; vorinostat [PMID 17330099].
SYNGR1 is in a complex with RORA.